ATR signaling pathway
Source: NCI Pathway Interaction Database, through Pathway Commons. Organism: Homo sapiens.
Pathway Commons derived these pairs by rule from the database's reactions. Any PMIDs belong to those reactions, and may not test the pair.

Binary relations derived from the pathway's reactions:
ATR changes the state of FANCD2 [PMID 11239453, 12086603, 12612651, 14988723, 15302935, 15314022 and 16 more]; MCM2 [PMID 11090622, 12545175, 12620222, 15210935, 15279790, 15448142 and 37 more].
ATRIP changes the state of FANCD2 [PMID 11239453, 14988723, 15314022, 16943440, 17412408, 18931676 and 4 more]; MCM2 [PMID 11090622, 12545175, 12620222, 15210935, 15279790, 15448142 and 1 more].
Each of CCNA2, CDK2 changes the state of ATR [PMID 17638878].
CHEK1 changes the state of BRCA2 [PMID 15665856, 18317453]; CDC25C [PMID 7982962, 9278511, 9278512, 9543386, 9836640, 9889122 and 74 more].
MCM7 changes the state of RAD17, RFC2, RFC3, RFC4, RFC5 [PMID 15538388].
Each of RFC2, RFC3, RFC4, RFC5, RPA2 changes the state of NBN [PMID 10801132, 10856253, 11006276, 14988723, 15758953, 15916957 and 7 more].
RPA1 changes the state of FANCD2 [PMID 11239453, 14988723, 15314022, 16943440, 17412408, 18931676 and 4 more]; NBN [PMID 10801132, 10856253, 11006276, 14988723, 15758953, 15916957 and 7 more].
YWHAZ changes the state of ATR, ATRIP, CEP164, CHEK1, CLSPN, HUS1, RAD1, RAD17, RAD9A, RFC2, RFC3, RFC4, RFC5, RPA1, RPA2, TIMELESS, TIPIN, TOPBP1 [PMID 12676962, 16360315].
ATR controls phosphorylation of FANCD2 [PMID 11239453, 12086603, 12612651, 14988723, 15302935, 15314022 and 12 more]; MCM2 [PMID 15210935, 15448142, 16446360, 17062569, 17525332, 18077418 and 32 more]; MDM2 [PMID 14654783, 19816404, 20708156, 21986495, 24275569]; NBN [PMID 10608806, 10766245, 10802669, 10839544, 10839545, 12433983 and 64 more].
Each of ATRIP, HUS1, RAD1, RAD17, RAD9A, RFC2, RFC3, RFC4, RFC5, RPA1, RPA2, TOPBP1 controls phosphorylation of FANCD2 [PMID 11239453, 14988723, 15314022, 16943440, 17412408, 18931676]; MCM2 [PMID 15210935, 15448142]; MDM2 [PMID 14654783]; NBN [PMID 14988723, 15758953, 18283122].
CCNA2 controls phosphorylation of ATRIP [PMID 17638878].
CDK2 controls phosphorylation of ATRIP [PMID 17638878, 18212344, 18669648, 18691976, 19651622, 19664995 and 26 more].
CHEK1 controls phosphorylation of CDC25A [PMID 11298456, 12110582, 12399544, 12676583, 12759351, 14559997 and 20 more]; CDC25C [PMID 7982962, 9278511, 9278512, 9543386, 9836640, 9889122 and 74 more]; RAD51 [PMID 15665856, 18317453, 34197606, 36692427].
Each of PPP2CA, PPP2R1A, PPP2R2B controls phosphorylation of CHEK1 [PMID 17015476].
Found in complexes with one another: ATR, ATRIP, CEP164, CHEK1, CLSPN, HUS1, RAD1, RAD17, RAD9A, RFC2, RFC3, RFC4, RFC5, RPA1, RPA2, TIMELESS, TIPIN, TOPBP1 [PMID 1670772, 2833742, 8692848, 9242902, 9430682, 9488738 and 35 more].
Found in complexes with one another: ATR, ATRIP, CDC6, HUS1, RAD1, RAD17, RAD9A, RFC2, RFC3, RFC4, RFC5, RPA1, RPA2, TOPBP1.
Found in complexes with one another: ATR, ATRIP, HUS1, RAD1, RAD17, RAD9A, RFC2, RFC3, RFC4, RFC5, RPA1, RPA2, SMARCAL1, TOPBP1.
Found in complexes with one another: PPP2CA, PPP2R1A, PPP2R2B [PMID 10681496, 11588171, 12370081, 12506124, 15761952, 18782753].
Found in complexes with one another: BRCA2, RAD51 [PMID 12442171, 12485996, 14636569, 14681455, 16707425, 24832651].
Found in complexes with one another: CCNA2, CDK2 [PMID 8475101, 12006500, 14681455, 16009130].
Found in complexes with one another: CDC25C, YWHAB.

Genes (36): ATR, ATRIP, BRCA2, CCNA2, CDC25A, CDC25C, CDC6, CDK2, CEP164, CHEK1, CLSPN, FANCD2, HUS1, MCM2, MCM7, MDM2, NBN, PPP2CA, PPP2R1A, PPP2R2B, RAD1, RAD17, RAD51, RAD9A, RFC2, RFC3, RFC4, RFC5, RPA1, RPA2, SMARCAL1, TIMELESS, TIPIN, TOPBP1, YWHAB, YWHAZ